Organism: Homo sapiens

Regulation collected from pathway and interaction resources:
1. Binding partners, no direction known: CEP55 [HuRI, IntAct; PMID 25416956, 32296183]

Intercellular roles and location: intracellular

Target: POLM
Identifier: Q6PIY2